Type: synthetic organic

Targets:
bromodomain containing 2 [BRD2] (inhibitor, inhibition; pKd 8.3; human; PMID 27274052)
bromodomain containing 3 [BRD3] (inhibitor, inhibition; pKd 8.1; human; PMID 27274052)
bromodomain containing 4 [BRD4] (inhibitor, inhibition; pKd 8.1; human; PMID 27274052)

Ligand: ARV-771